Reaction: 2-Oxobutyrate + Tryptophan <-> Aminobutyrate + Ketoacid (SABIO-RK)
MetaNetX Reaction: MNXR133133

Aedes aegypti: kynurenine---oxoglutarate transaminase (EC 2.6.1.7), KAT (Q95VY4). Source: Cysteine and keto acids modulate mosquito kynurenine aminotransferase catalyzed kynurenic acid production (PMID 15556614).
  - Tryptophan + 2-Oxobutyrate => Ketoacid + Aminobutyrate; rate law Michaelis-Menten; recombinant; pH 8.5, 45 °C; Km(Tryptophan) 0.0129 ± 0.0042 M, concentration(Tryptophan) 0.0004 to 0.1 M, concentration(2-Oxobutyrate) 0.01 M, kcat 4.717 ± 0.6333 s^-1, concentration(unknown compound) 0.04 mg/ml, kcat/Km(Tryptophan) 366.7 M^-1 s^-1